Organism: Pyrobaculum calidifontis (strain DSM 21063 / JCM 11548 / VA1)

Sub-pathway: L-histidine from 5-phospho-alpha-D-ribose 1-diphosphate
Step 1 of 9: ATP phosphoribosyltransferase, gene hisG (Pcal_0134), UniProt A3MSF5, EC 2.4.2.17
  1-(5-phospho-beta-D-ribosyl)-ATP + diphosphate = 5-phospho-alpha-D-ribose 1-diphosphate + ATP [RHEA:18473]
  Cofactors: Mg(2+)
  Regulation: Feedback inhibited by histidine.
  Location: Cytoplasm
  Evidence for the pathway: by sequence model
Step 2 of 9: Phosphoribosyl-ATP pyrophosphatase, gene hisE (Pcal_0135), UniProt A3MSF6, EC 3.6.1.31
  1-(5-phospho-beta-D-ribosyl)-ATP + H2O = 1-(5-phospho-beta-D-ribosyl)-5'-AMP + diphosphate + H(+) [RHEA:22828]
  Location: Cytoplasm
  Evidence for the pathway: by sequence model
Step 3 of 9: Phosphoribosyl-AMP cyclohydrolase, gene hisI (Pcal_0131), UniProt A3MSF2, EC 3.5.4.19
  1-(5-phospho-beta-D-ribosyl)-5'-AMP + H2O = 1-(5-phospho-beta-D-ribosyl)-5-[(5-phospho-beta-D-ribosylamino)methylideneamino]imidazole-4-carboxamide [RHEA:20049]
  Cofactors: Mg(2+), Zn(2+)
  Location: Cytoplasm
  Evidence for the pathway: by sequence model
Step 6 of 9: Imidazoleglycerol-phosphate dehydratase, gene hisB (Pcal_0139), UniProt A3MSG0, EC 4.2.1.19
  D-erythro-1-(imidazol-4-yl)glycerol 3-phosphate = 3-(imidazol-4-yl)-2-oxopropyl phosphate + H2O [RHEA:11040]
  Location: Cytoplasm
  Evidence for the pathway: by sequence model

Pathway: L-histidine biosynthesis (amino-acid biosynthesis) in Pyrobaculum calidifontis (strain DSM 21063 / JCM 11548 / VA1).
